AMP biosynthesis via de novo pathway in Pseudomonas entomophila (strain DSM 28517 / CCUG 61470 / CECT 7985 / L48)

Class: Purine metabolism

Sub-pathway: AMP from IMP
Step 1 of 2: Adenylosuccinate synthetase, gene purA (PSEEN4938), UniProt Q1I454, EC 6.3.4.4
  IMP + L-aspartate + GTP = N(6)-(1,2-dicarboxyethyl)-AMP + GDP + phosphate + 2 H(+) [RHEA:15753]
  Cofactors: Mg(2+)
  Location: Cytoplasm
  Evidence for the pathway: by sequence model
